Target: P2Y4 receptor
Class: G protein-coupled receptor
Family: P2Y receptors
Genes: human P2RY4; mouse P2ry4; rat P2ry4

Ligands:
1. Endogenous: ATP (agonist; pEC50 5.4; human; PMID 12213051)
2. Endogenous: ATP (agonist, partial agonist; pEC50 5.7-6.3; rat; PMID 9647463, 10779375, 12213051)
3. Endogenous: UTP (agonist, full agonist; pEC50 6.3; human; PMID 10779375)
4. Endogenous: UTP (agonist, partial agonist; pEC50 5.6; rat; PMID 9647463)
5. (N)methanocarba-UTP (agonist, full agonist, selective; pEC50 7.1; human; PMID 11754592)
6. 2-amino-uridine-5'-monophosphate (agonist, partial agonist; pEC50 5.3; human; PMID 21417463)
7. Ap4A (agonist, partial agonist; pEC50 5.9; rat; PMID 10779375)
8. CTP (agonist, partial agonist; pEC50 5.1; rat; PMID 10779375)
9. ITP (agonist, partial agonist; pEC50 5.7-5.8; rat; PMID 9647463, 10779375)
10. ITP (agonist, partial agonist; pEC50 5.1; human; PMID 10779375)
11. MRS2927 (agonist, full agonist, selective; pEC50 7.2; human; PMID 21528910)
12. MRS4062 (agonist, full agonist, selective; pEC50 7.6; human; PMID 21528910)
13. N4-phenylethoxycytidine-5'-triphosphate (agonist, full agonist; pEC50 7.1; human; PMID 21528910)
14. UTPγS (agonist, family selective; unknown; PMID 8825364)
15. denufosol (agonist, full agonist, family selective; pEC50 6.1; human; PMID 12183642)
16. diquafosol (agonist, full agonist, family selective; pEC50 6.4; human; PMID 16475938)
17. guanosine-5'-triphosphate (agonist, partial agonist; pEC50 5.2; human; PMID 10779375)
18. guanosine-5'-triphosphate (agonist, partial agonist; pEC50 5.6; rat; PMID 10779375)
19. ATP (antagonist, selective; pKd 6.2; human; PMID 10779375)
20. PPADS (antagonist, family selective; pEC50 2.0-5.0; human; PMID 18600475)
21. PSB-16133 (antagonist, selective; pIC50 6.6; human; PMID 28306255)
22. reactive blue-2 (antagonist, family selective; pIC50 4.7; rat; PMID 9647463)

Rank order of potency: UTP>ATP (at rat recombinant receptors, UTP = ATP) (Human)
Rank order of potency: UTP>ATP (at rat recombinant receptors, UTP = ATP) (Rat)